hexokinase (hexokinase-1, HXK1, UniProt Q42525)

Organism: Arabidopsis thaliana
EC: 2.7.1.1

Function:
Hexokinase is an enzyme found in the cytosol that uses ATP to catalyze the conversion of a D-hexose into D-hexose 6-phosphate. In Arabidopsis thaliana, it is encoded by 6 genes (HXK1, HXK2, At1g50460, At3g20040, At1g47840, At4g37840).

Reactions catalysed:
Adenosine triphosphate + D-Mannose => Adenosine diphosphate + Mannose 6-phosphate
D-Fructose + Adenosine triphosphate => β-D-Fructose 6-phosphate + Adenosine diphosphate